MNXR153765: Transport of 12-Hydroperoxyeicosa-5, 8, 10, 14-Tetraenoate, by FATP

Reaction: (12S)-hydroperoxy-(5Z,8Z,10E,14Z)-eicosatetraenoate (MNXM1368929) [side 1] + H(+) (MNXM1) [side 2] + ADP (MNXM40333) [side 2] + phosphate (MNXM9) [side 2] = (12S)-hydroperoxy-(5Z,8Z,10E,14Z)-eicosatetraenoate (MNXM1368929) [side 2] + ATP (MNXM3) [side 2] + H2O (WATER) [side 2]
Mass and charge balanced. Transport between compartments.
Compounds:
- (12S)-hydroperoxy-(5Z,8Z,10E,14Z)-eicosatetraenoate (MNXM1368929; chebi:57444), C20H31O4, charge -1, SMILES CCCCC/C=C\C[C@@H](/C=C/C=C\C/C=C\CCCC(=O)[O-])OO
- H(+) (MNXM1; mnx:PROTON), H, charge 1, SMILES [H+]
- ADP (MNXM40333; chebi:456216), C10H12N5O10P2, charge -3, SMILES NC1=NC=NC2=C1N=CN2[C@@H]1O[C@H](COP(=O)([O-])OP(=O)([O-])[O-])[C@@H](O)[C@H]1O
- phosphate (MNXM9; chebi:43474), HO4P, charge -2, SMILES [H]OP(=O)([O-])[O-]
- ATP (MNXM3; chebi:30616), C10H12N5O13P3, charge -4, SMILES NC1=NC=NC2=C1N=CN2[C@@H]1O[C@H](COP(=O)([O-])OP(=O)([O-])OP(=O)([O-])[O-])[C@@H](O)[C@H]1O
- H2O (WATER; mnx:WATER), H2O, charge 0, SMILES [H]O[H]

The same reaction in each source database:
- BiGG 12HPETATP (Transport of 12-Hydroperoxyeicosa-5, 8, 10, 14-Tetraenoate, by FATP): ADP C10H12N5O10P2 [cytosol] + H+ [cytosol] + Phosphate [cytosol] + 12-Hydroperoxyeicosa-5,8,10,14-tetraenoate [extracellular] = ATP C10H12N5O13P3 [cytosol] + H2O H2O [cytosol] + 12-Hydroperoxyeicosa-5,8,10,14-tetraenoate [cytosol]
- VMH 12HPETATP: Water [cytosol] + ATP [cytosol] + 12-Hydroperoxyeicosa-5,8,10,14-tetraenoate [cytosol] => h [cytosol] + ADP [cytosol] + hydrogenphosphate [cytosol] + 12-Hydroperoxyeicosa-5,8,10,14-tetraenoate [extracellular]
